Curated chemical-gene interactions, Comparative Toxicogenomics Database
Organism: Gallus gallus

The compound results in increased expression of mRNA:
- CYP1A1, CYP4B1, LBFABP (PMID 19617454)
- DIO2 (PMID 21212296)

Compound: perfluoro-n-nonanoic acid (MeSH C101816)
